Text mining of the figure suggests these Homo sapiens genes: CHEK1, RAD17, CDK16, XRCC5, CHEK2, NLRP2, XRCC6, CDK9, MRE11, CDK20, XRCC4, CDKL3, BBC3, CDC25A, CDC25B, RAD50, RAD51, MAP6, XRCC2, PMAIP1, MAPK14, CDK19, CDKL1, CDKL4, TP53, CDK11B, BRCA1, CDK17, CDK18, CDK12, CDK14, CDK15, XRCC3, CDK8, CDK7, MAPK11, MAPK12, ATM, ATR, CDK2, BRCA2, PRKDC, GADD45A, CDK6, CDK3, XRCC1, CDK5, CDK1, CDK10, CDK13, CDKL2, CDC25C, CDK11A, CDKL5, CDK4, MAPK13

Caption: Cellular insults activate the DDR, which consists of multiple signaling pathways that ultimately lead to cell cycle arrest, DNA repair, or apoptosis. Canonically, the understanding is that the presence of DSBs triggers the ATM/CHK2 pathway and SSBs initiate the ATR/CHK1 pathway, which relies on the binding of RPA to SSBs for the activation of Rad17 and promotion of the loading of the 9-1-1 complex onto damaged DNA sites. The p38MAPK/MK2 signal transduction pathway is stimulated downstream of ATM and ATR following DNA damage. These signaling pathways modulate DNA repair through the up-regulation of DNA repair proteins associated with BER, NER, MMR, HR, and NHEJ. In order to provide sufficient time to repair the DNA, these checkpoint pathways mediate the arrest of the cell cycle at the G1, S, and G2/M phases. If the damage to DNA is irreparable, p53-dependent and p53-independent apoptosis is induced. It is important to note that the DDR is not simply linear, but more complex with significant crosstalk between these signaling pathways.
Paper: The Convergence of DNA Damage Checkpoint Pathways and Androgen Receptor Signaling in Prostate Cancer. Huy Q. Ta, et al. Endocr Relat Cancer. ;21(5):R395-R407. PMC4382101, Figure 1
Pathway figure: Convergence of DNA Damage Checkpoint Pathways and Androgen Receptor Signaling in Prostate Cancer
